tRNA-2-thiouridine34 (cpd28542) in ModelSEED biochemistry

formula C9H10N2O11P2R2S, charge -2; SMILES *OP(=O)([O-])OC[C@H]1O[C@@H](n2ccc(=O)[nH]c2=S)[C@H](O)[C@@H]1OP(=O)([O-])O*

Synonyms: a 2-thiouridine in tRNA; a 2-thiouridine34 in tRNA; a tRNA 2-thiouridine; a tRNA 2-thiouridine34

MetaCyc tRNA-2-thiouridine, tRNA-2-thiouridine34

Formed in:
- ATP + 2 H+ + TusE-S-sulfanylcysteine + tRNA-uridine34 <=> PPi + AMP + TusE-L-cysteine + tRNA-2-thiouridine34 (rxn26002)
- H2O + ATP + tRNA-uridine34 + SAMP-C-Terminal-thiol <=> PPi + AMP + H+ + N-Alkylglycine + tRNA-2-thiouridine34 (rxn41177, EC 2.8.1.13)
- ATP + Donor-H2 + TusE-S-sulfanylcysteine + tRNA-uridine34 <=> PPi + AMP + H+ + Acceptor + TusE-L-cysteine + tRNA-2-thiouridine34 (rxn46759)
- ATP + C15812 + Donor-H2 + tRNA-uridine34 <=> PPi + AMP + H+ + Acceptor + PROT-CYS + tRNA-2-thiouridine34 (rxn48300)
- ATP + Donor-H2 + Persulfurated-L-cysteine-desulfurases + tRNA-uridine34 <=> PPi + AMP + H+ + Acceptor + L-Cysteine-Desulfurases + tRNA-2-thiouridine34 (rxn58609)
Consumed in:
- H2O + Glycine + GTP + Acceptor + METHYLENE-THF-GLU-N + tRNA-2-thiouridine34 <=> Phosphate + GDP + 2 H+ + Donor-H2 + tRNA-containing-5-CarbMeAminome-2-ThioU + DIHYDROFOLATE-GLU-N (rxn45404)
- H2O + NH3 + GTP + METHYLENE-THF-GLU-N + tRNA-2-thiouridine34 <=> Phosphate + GDP + 3 H+ + tRNA-Containing-5AminoMe-2-ThioUrdines + DIHYDROFOLATE-GLU-N (rxn48194)